Aflatoxin B1 dialdehyde (cpd20843) in ModelSEED biochemistry

formula C17H14O8, charge 0, mass 346.0; SMILES COc1cc(O)c([C@@H](C=O)[C@@H](O)C=O)c2oc(=O)c3c(c12)CCC3=O; InChIKey NEKLVYMOASMWTN-KWQFWETISA-N

KEGG C19589

Formed in:
- 1,2,3,4-Tetrahydro-alpha,7-dihydroxy-beta-(hydroxymethyl)-9-methoxy-3,4-dioxocyclopenta[c][1]benzopyran-6-propanal => 2 H+ + Aflatoxin B1 dialdehyde (rxn16249)
- alpha-(1,2-Dihydroxyethyl)-1,2,3,4-tetrahydro-7-hydroxy-9-methoxy-3,4-dioxocyclopenta[c][1]benzopyran-6-acetaldehyde => 2 H+ + Aflatoxin B1 dialdehyde (rxn16250)
Consumed in:
- Aflatoxin B1 dialdehyde => Aflatoxin B1 diol (rxn16248)